Glycan: (Glc)1 (Xyl)1
KEGG glycan G11747

[Properties]
* Mass: 312.3
* Composition: (Glc)1 (Xyl)1

[Comment]
* synthetic (CCSD:44490)

[Cross-references]
* CCSD
* :
* 44490
